# SLCO1B1 polymorphism for decreased transporter activity
KEGG variant 10599v1, Homo sapiens
Type: 
Gene: SLCO1B1  solute carrier organic anion transporter family member 1B1

[Variations]
* mutation V174A; ClinVar: 37346; dbSNP: rs4149056

[References]
* Gharani N et al. The Coriell personalized medicine collaborative pharmacogenomics appraisal, evidence scoring and interpretation system. Genome Med 5:93 (2013) PMID:24134832
